superpathway of L-tryptophan biosynthesis (MetaCyc pathway)

18 reactions in ModelSEED biochemistry, ordered through shared intermediates.

1. NADPH + H+ => NADP + Shikimate
  unnamed reaction, rxn41056; EC 1.1.1.25
2. ATP + Shikimate <=> ADP + H+ + 3-phosphoshikimate
  ATP:shikimate 3-phosphotransferase, rxn01739; EC 2.7.1.71; dG'0 -7.7 +/- 0.7 kcal/mol (eQuilibrator)
3. Phosphoenolpyruvate + 3-phosphoshikimate <=> Phosphate + 5-O--1-Carboxyvinyl-3-phosphoshikimate
  Phosphoenolpyruvate:3-phosphoshikimate 5-O-(1-carboxyvinyl)-transferase, rxn02476; EC 2.5.1.19; dG'0 -3.2 +/- 0.6 kcal/mol (eQuilibrator)
4. 5-O--1-Carboxyvinyl-3-phosphoshikimate => Phosphate + Chorismate
  5-O-(1-Carboxyvinyl)-3-phosphoshikimate phosphate-lyase (chorismate-forming), rxn01255; EC 4.2.3.5
5. L-Glutamine + Chorismate => Pyruvate + L-Glutamate + H+ + Anthranilate
  Chorismate pyruvate-lyase (amino-accepting), rxn00727; EC 4.1.3.27
6. Anthranilate + PRPP => PPi + N-5-phosphoribosyl-anthranilate
  N-(5-Phospho-D-ribosyl)anthranilate:pyrophosphate phosphoribosyl-transferase, rxn00791; EC 2.4.2.18
7. N-5-phosphoribosyl-anthranilate <=> 1-(2-carboxyphenylamino)-1-deoxyribulose 5-phosphate
  N-(5-Phospho-beta-D-ribosyl)anthranilate ketol-isomerase, rxn02508; EC 5.3.1.24; dG'0 -1.6 +/- 0.3 kcal/mol (eQuilibrator)
8. H+ + 1-(2-carboxyphenylamino)-1-deoxyribulose 5-phosphate => H2O + CO2 + Indoleglycerol phosphate
  1-(2-Carboxyphenylamino)-1-deoxy-D-ribulose-5-phosphate carboxy-lyase(cyclizing), rxn02507; EC 4.1.1.48
9. Indoleglycerol phosphate <=> Glyceraldehyde3-phosphate + indol
  (1S,2R)-1-C-(indol-3-yl)glycerol 3-phosphate D-glyceraldehyde-3-phosphate-lyase, rxn01682; EC 4.1.2.8, 4.2.1.20; dG'0 4.6 +/- 0.0 kcal/mol (openTECR)
10. L-Serine + indol => H2O + L-Tryptophan
  L-serine hydro-lyase (adding indole; L-tryptophan-forming), rxn00474; EC 4.2.1.122, 4.2.1.20; dG'0 -11.6 +/- 0.3 kcal/mol (eQuilibrator)
11. Phosphate => Phosphoenolpyruvate + 3-phosphoshikimate
  unnamed reaction, rxn44480; EC 2.5.1.19
12. H2O + Phosphoenolpyruvate + D-Erythrose4-phosphate => Phosphate + DAHP
  Phosphoenolpyruvate:D-erythrose-4-phosphate C-(1-carboxyvinyl)transferase (phosphate hydrolysing, 2-carboxy-2-oxoethyl-forming), rxn01332; EC 2.5.1.54, 4.1.2.15; dG'0 -17.0 +/- 0.6 kcal/mol (eQuilibrator)
13. DAHP => Phosphate + 5-Dehydroquinate
  2-Dehydro-3-deoxy-D-arabino-heptonate 7-phosphate phosphate-lyase (cyclyzing), rxn02212; EC 4.2.3.4
14. 5-Dehydroquinate <=> H2O + 3-Dehydroshikimate
  3-Dehydroquinate hydro-lyase, rxn02213; EC 4.2.1.10; dG'0 -1.3 +/- 0.5 kcal/mol (openTECR)
15. NADP + Shikimate <=> NADPH + H+ + 3-Dehydroshikimate
  Shikimate:NADP+ 3-oxidoreductase, rxn01740; EC 1.1.1.25, 1.1.1.282; dG'0 1.4 +/- 0.5 kcal/mol (openTECR)
16. NAD + Shikimate <=> NADH + H+ + 3-Dehydroshikimate
  shikimate:NAD+ 3-oxidoreductase, rxn04662; EC 1.1.1.-, 1.1.1.282; dG'0 3.6 +/- 0.4 kcal/mol (eQuilibrator)
17. Shikimate + NAD-P-OR-NOP <=> H+ + 3-Dehydroshikimate + NADH-P-OR-NOP
  YdiB, rxn24538; EC 1.1.1.282
18. Shikimate + NAD-P-OR-NOP <=> H+ + NADH-P-OR-NOP
  unnamed reaction, rxn44286; EC 1.1.1.282

Classes: Proteinogenic Amino Acid Biosynthesis; Amino Acid Biosynthesis

Contained in: superpathway of aromatic amino acid biosynthesis; superpathway of chorismate metabolism

Contains: 3-dehydroquinate biosynthesis I; chorismate biosynthesis from 3-dehydroquinate; chorismate biosynthesis I; L-tryptophan biosynthesis